MNXR122675: reaction in the MetaNetX namespace

Reaction: a reduced two electron carrier (MNXM36) + 2-oxo-3-carboxy-4,5-cyclopropylhex-5-enoate (MNXM9877) = Acceptor (MNXM8975) + 2-hydroxy-3-(2-methylidenecyclopropyl)butanedioic acid (MNXM9830)
Not balanced or not checked.
Compounds:
- a reduced two electron carrier (MNXM36; metacycM:Donor-H2), H4*, charge 0, SMILES [H][*]([H])([H])[H]
- 2-oxo-3-carboxy-4,5-cyclopropylhex-5-enoate (MNXM9877; metacycM:CPD-9738), C8H6O5, charge -2, SMILES C=C1CC1C(C(=O)[O-])C(=O)C(=O)[O-]
- Acceptor (MNXM8975; keggC:C00028)
- 2-hydroxy-3-(2-methylidenecyclopropyl)butanedioic acid (MNXM9830; chebi:133310), C8H10O5, charge 0, SMILES C=C1CC1C(C(=O)O)C(O)C(=O)O
EC numbers: 1.1

The same reaction in each source database:
- MetaCyc RXN-9173: 2-hydroxy-3-carboxy-4,5-cyclopropylhex-5-enoate + an oxidized electron carrier => 2-oxo-3-carboxy-4,5-cyclopropylhex-5-enoate + a reduced two electron carrier
- ModelSEED rxn43991: Acceptor + 2-hydroxy-3-(2-methylidenecyclopropyl)butanedioic acid = 2-(2-methylidenecyclopropyl)-3-oxobutanedioic acid + Donor-H2
